Candidate Homo sapiens genes, from OCR of the figure and alias matching: ATM, BRCA1, BRCA2, PALB2

Caption: (A) Transduction of platinum-induced DNA damage: DNA repair or apoptosis. DNA-platinum adducts can result in DNA damage and replication fork stalling. This leads to the activation of PI3K-like kinases ATM and CHK, which induces activation of p53 resulting in cell cycle arrest or apoptosis. Cell cycle arrest and activation of ATM can initiate DAN damage repair. If the repair fails, the apoptosis will still happen. (B) Main repair pathways involved in platinum-induced DNA damage repair in breast cancer. DNA-platinum adducts can result in SSB and/or DSB breaks and stalled replication forks. MRN complex senses the DSBs and subsequently recruits ATM, which induces the following steps in error-free HR. BRCA1 and BRCA2 are main components in HR pathway. BRCA1 controls DSB resection and facilitates the transition from DSB resection to BRCA2-mediated RAD51 loading. SSBs are mainly repaired by BER pathway requiring PARP in breast cancer. FA pathway is important for replication-coupled repair of ICLs. If the repair is successful, the cancer cell will proliferate. If any part of these repair pathways changes, the repair will probably fail followed by apoptosis. Pt: platinum; CHK: checkpoint effector kinase; ATM: ataxia-telangiectasia mutated; SSB: single strand break; DSB: double strand break; BER: base excision repair; APE1: apurinic-apyrimidinic endonuclease 1; PARP: poly (ADP-ribose) polymerase; MRN: MRE11–RAD50–NBS1 complex; PALB2: partner and localizer of BRCA2; FA: Fanconi anaemia.
Paper: Predictive biomarkers for triple negative breast cancer treated with platinum-based chemotherapy. Juan Jin, et al. Cancer Biol Ther. 2017;18(6):369-378. PMC5536940, Figure 1
Pathway figure: Transduction of platinum-induced DNA damage: DNA repair or apoptosis
